Tuberoinfundibular peptide of 39 residues (gene PTH2, UniProt Q96A98, HMDBP08054, locus 19q13.33); also called Parathyroid hormone 2, TIP39

Organism: Homo sapiens
Location: Secreted
General function: Involved in neuropeptide signaling pathway
Specific function: Plays a role as a potent and selective agonist of PTH2R resulting in adenyl cyclase activation and intracellular calcium levels elevation. Induces protein kinase C beta activation, recruitment of beta-arrestin and PTH2R internalization. May inhibit cell proliferation via its action on PTH2R activation. Neuropeptide which may also have a role in spermatogenesis. May activate nociceptors and nociceptive circuits

Associated metabolites:
Calcium

References:
PMID 15489334, PMID 12098667, PMID 11818570, PMID 12559132, PMID 11861531, PMID 12754053, PMID 14988434